slc3a2a (ZFIN:ZDB-GENE-000831-3)
Organism: Danio rerio
Type: Gene Ontology causal activity model

Annotated activities:
- slc3a2a acts causally upstream of or within regulation of syncytium formation by plasma membrane fusion [genetic interaction: PMID 22331904]